The Dusky-like (Dyl) Family (TC 8.A.226)
========================================

Transporter Classification Database family. Class 8: Accessory Factors Involved in Transport; subclass 8.A: Auxiliary transport proteins.

8.a.226. The Dusky-like (Dyl) Family Dusky-like is critical for morphogenesis of the cellular protuberances and formation of the cuticle in Henosepilachna vigintioctopunctata (Zhang et al. 2023). Dyl is a transmembrane protein (2 TMSs, N- and C-terminal) containing a zona pellucida domain. Its physiological roles during metamorphosis have been well explored in Drosophila melanogaster and have also been documented in Tribolium castaneum. However, Dyl has undergone a functional shift between Diptera and Coleoptera insects. H. vigintioctopunctata is an important Coleoptera that causes enormous economic losses in agriculture in China. Zhang et al. 2023 found that the expression of Hvdyl was detectable in embryos, larvae, prepupae, pupae, and adults. RNA interference (RNAi) of Hvdyl mainly caused two phenotypic defects. Firstly, the growth of epidermal cellular protuberances was suppressed. Injection of dsdyl (double-stranded dusky-like RNA) at the third-instar larval stage truncated the scoli throughout the thorax and abdomen and shortened the setae on the head capsules and mouthparts of the fourth-instar larvae. Introduction of dsdyl at the third- and fourth-instar stages led to misshapen pupal setae. The setae were shortened or became black nodules. Treatment with dsdyl at the larval and pupal stages resulted in deformed adults with completely suppressed wing hairs. Moreover, the knockdown of Hvdyl at the third-instar stage caused deformed larval mouthparts at the fourth-instar period. As a result, foliage consumption was inhibited, and larval growth was slowed. This obsrvation indicate that Dyl is associated with the growth of cellular protuberances throughout development and with the formation of the cuticle in H. vigintioctopunctata (Zhang et al. 2023).